Curated chemical-gene interactions, Comparative Toxicogenomics Database
Organism: Caenorhabditis elegans

The compound affects the localization of protein:
- daf-16 (PMID 18024103)

The compound results in increased expression of mRNA:
- dat-1 (PMID 37348670)

The compound results in decreased expression of mRNA:
- sod-3 (PMID 18024103)

Interactions in context:
- AGE-1 affects the susceptibility to the compound (PMID 19043800)
- DAF-2 affects the susceptibility to the compound (PMID 19043800)
- DOP-2 promotes the reaction [the compound results in increased expression of DAT-1 mRNA] (PMID 37348670)
- SEK-1 affects the susceptibility to the compound (PMID 19043800)
- UNC-43 affects the susceptibility to the compound (PMID 19043800)

Compound: Quercetin (MeSH D011794)
